rosmarinic acid biosynthesis I (MetaCyc pathway; reactions matched in BKMS-react)

1. (R)-3-(4-hydroxyphenyl)lactate + NADP+ = 3-(4-hydroxyphenyl)pyruvate + NADPH + H+
   enzyme: aromatic 2-oxoacid reductase (EC 1.1.1.110); hydroxyphenylpyruvate reductase (EC 1.1.1.237) [Escherichia coli K-12 hcxB]; hydroxypyruvate reductase (EC 1.1.1.81) [Homo sapiens GRHPR; Mus musculus Grhpr; Saccharomyces cerevisiae S288C GOR1; Escherichia coli K-12 ghrA, ghrB; Arabidopsis thaliana HPR2, HPR3]
   note: NAD+ (see R03337); natural substrates
   ids: KEGG R03339; MetaCyc 1.1.1.222-RXN; BRENDA BR29263,BS370805
2. (R)-3-(4-hydroxyphenyl)lactate + NAD+ = 3-(4-hydroxyphenyl)pyruvate + NADH + H+
   enzyme: aromatic 2-oxoacid reductase (EC 1.1.1.110); (R)-4-hydroxyphenyllactate dehydrogenase (EC 1.1.1.222); hydroxyphenylpyruvate reductase (EC 1.1.1.237) [Escherichia coli K-12 hcxB]; D-2-hydroxyacid dehydrogenase (NAD+) (EC 1.1.1.345); malate dehydrogenase (EC 1.1.1.37) [Homo sapiens MDH1, MDH2, PHGDH; Mus musculus Mdh1, Mdh2; Saccharomyces cerevisiae S288C MDH2, MDH1, MDH3; Escherichia coli K-12 mdh; Arabidopsis thaliana MDH1, MDH2, MDH3, At1g53240, At3g15020, At3g47520, PMDH1, PMDH2; Bacillus subtilis subsp. subtilis str. 168 mdh]; diiodophenylpyruvate reductase (EC 1.1.1.96)
   note: NADP+ (see R03339); natural substrates
   ids: KEGG R03337; MetaCyc 1.1.1.222-RXN_WOP,HYDROXYPHENYLPYRUVATE-REDUCTASE-RXN; SABIO-RK 3145; BRENDA BR29263_WOP,BS186997
3. L-phenylalanine = trans-cinnamate + NH3
   enzyme: aspartate ammonia-lyase (EC 4.3.1.1) [Escherichia coli K-12 aspA; Bacillus subtilis subsp. subtilis str. 168 ansB]; tyrosine ammonia-lyase (EC 4.3.1.23); phenylalanine ammonia-lyase (EC 4.3.1.24) [Arabidopsis thaliana PAL1, PAL2, PAL3, PAL4]; phenylalanine/tyrosine ammonia-lyase (EC 4.3.1.25); L-tryptophan ammonia lyase (EC 4.3.1.31)
   note: natural substrates
   ids: KEGG R00697; MetaCyc PHENYLALANINE-AMMONIA-LYASE-RXN; SABIO-RK 1076; BRENDA BR3427
4. L-tyrosine + 2-oxoglutarate = 4-hydroxyphenylpyruvate + L-glutamate
   enzyme: aspartate transaminase (EC 2.6.1.1) [Homo sapiens GOT1L1, GOT1, GOT2; Mus musculus Got1l1, Got1, Got2; Saccharomyces cerevisiae S288C AAT2, AAT1; Escherichia coli K-12 aspC; Arabidopsis thaliana ASP1, ASP2, ASP3, ASP4, ASP5, PAT; Bacillus subtilis subsp. subtilis str. 168 aspB, yhdR]; alanine transaminase (EC 2.6.1.2) [Homo sapiens GPT, GPT2; Mus musculus Gpt, Gpt2; Saccharomyces cerevisiae S288C ALT1; Escherichia coli K-12 alaA, alaC; Arabidopsis thaliana ALAAT1, ALAAT2, GGAT1, GGAT2]; diiodotyrosine transaminase (EC 2.6.1.24); tryptophan transaminase (EC 2.6.1.27) [Arabidopsis thaliana ISS1, TAA1, TAR1, TAR2]; 2-aminoadipate transaminase (EC 2.6.1.39) [Homo sapiens AADAT; Mus musculus Aadat; Saccharomyces cerevisiae S288C ARO8]; branched-chain-amino-acid transaminase (EC 2.6.1.42) [Homo sapiens BCAT1, BCAT2; Mus musculus Bcat1, Bcat2; Saccharomyces cerevisiae S288C BAT1, BAT2; Escherichia coli K-12 ilvE; Arabidopsis thaliana BCAT1, BCAT2, BCAT3, BCAT5, BCAT6; Bacillus subtilis subsp. subtilis str. 168 ilvE, ilvK]; dihydroxyphenylalanine transaminase (EC 2.6.1.49); tyrosine transaminase (EC 2.6.1.5) [Homo sapiens TAT; Mus musculus Tat; Arabidopsis thaliana ISS1, TAT]; aromatic-amino-acid transaminase (EC 2.6.1.57) [Saccharomyces cerevisiae S288C ARO8, ARO9; Escherichia coli K-12 tyrB]; kynurenine-oxoglutarate transaminase (EC 2.6.1.7) [Homo sapiens AADAT, GOT2, KYAT1, KYAT3; Mus musculus Aadat, Got2, Kyat1, Kyat3; Saccharomyces cerevisiae S288C ARO9, BNA3]; glutamate-prephenate aminotransferase (EC 2.6.1.79) [Arabidopsis thaliana PAT]; histidinol-phosphate transaminase (EC 2.6.1.9) [Saccharomyces cerevisiae S288C HIS5; Escherichia coli K-12 hisC; Arabidopsis thaliana HISN6A, HISN6B; Bacillus subtilis subsp. subtilis str. 168 hisC]
   note: natural substrates
   ids: KEGG R00734; MetaCyc TYROSINE-AMINOTRANSFERASE-RXN; SABIO-RK 1097; BRENDA BR47696
5. 4-coumaroyl-CoA + 3-(4-hydroxyphenyl)lactate = CoA + 2-O-(4-coumaroyl)-3-(4-hydroxyphenyl)lactate
   enzyme:  (EC 2.3.1); rosmarinate synthase (EC 2.3.1.140)
   note: natural substrates
   ids: MetaCyc RXN-7626; BRENDA BS320508
6. 4-coumaroyl-4'-hydroxyphenyllactate + reduced [NADPH-hemoprotein reductase] + dioxygen = caffeoyl-4'-hydroxyphenyllactate + oxidized [NADPH-hemoprotein reductase] + H2O
   enzyme:  (EC 1.14.14)
   note: natural substrates, generic, protein
   ids: MetaCyc RXN-7628
7. 4-coumaroyl-4'-hydroxyphenyllactate + reduced [NADPH-hemoprotein reductase] + dioxygen = 4-coumaroyl-3,4'-dihydroxyphenyllactate + oxidized [NADPH-hemoprotein reductase] + H2O
   enzyme:  (EC 1.14.14)
   note: natural substrates, generic, protein
   ids: MetaCyc RXN-7630
8. caffeoyl-4'-hydroxyphenyllactate + reduced [NADPH-hemoprotein reductase] + dioxygen = (R)-rosmarinate + oxidized [NADPH-hemoprotein reductase] + H2O
   enzyme:  (EC 1.14.14)
   note: natural substrates, generic, protein
   ids: MetaCyc RXN-7629
9. 4-coumaroyl-3,4'-dihydroxyphenyllactate + reduced [NADPH-hemoprotein reductase] + dioxygen = (R)-rosmarinate + oxidized [NADPH-hemoprotein reductase] + H2O
   enzyme:  (EC 1.14.14)
   note: natural substrates, generic, protein
   ids: MetaCyc RXN-7631
10. cinnamate + dioxygen + reduced [NADPH-hemoprotein reductase] = 4-coumarate + H2O + oxidized [NADPH-hemoprotein reductase]
   enzyme: trans-cinnamate 4-monooxygenase (EC 1.14.14.91) [Arabidopsis thaliana CYP73A5]
   note: natural substrates, generic, protein
   ids: MetaCyc TRANS-CINNAMATE-4-MONOOXYGENASE-RXN
11. ATP + 4-coumarate + CoA = AMP + diphosphate + 4-coumaroyl-CoA
   enzyme: 4-coumarate-CoA ligase (EC 6.2.1.12) [Arabidopsis thaliana 4CL1, 4CL2, 4CL3, 4CL4, 4CLL1, 4CLL2, 4CLL3, 4CLL6, 4CLL8]; medium-chain acyl-CoA ligase (EC 6.2.1.2) [Homo sapiens ACSM2A, ACSM2B, ACSF2, ACSL3, ACSL6, ACSM1, ACSM3, ACSM4, ACSM5, ACSM6; Mus musculus Acsf2, Acsl3, Acsl6, Acsm1, Acsm2, Acsm3, Acsm4, Acsm5; Arabidopsis thaliana AAE11, AAE7]; phenylacetate-CoA ligase (EC 6.2.1.30) [Escherichia coli K-12 paaK]
   note: natural substrates
   ids: KEGG R01616; MetaCyc 4-COUMARATE--COA-LIGASE-RXN; SABIO-RK 1761; BRENDA BR63
Gene names in square brackets are Swiss-Prot proteins with that EC number.